MNXR123830: RXNQT-4319.c

Reaction: (Z)-1-(L-cystein-S-yl)-N-hydroxy-omega-(methylsulfanyl)pentan-1-imine + H2O = pyruvate + NH4(+) + (Z)-omega-(methylsulfanyl)pentyl-thiohydroximate
Mass and charge balanced.
Compounds:
- (Z)-1-(L-cystein-S-yl)-N-hydroxy-omega-(methylsulfanyl)pentan-1-imine (MNXM12910; metacycM:CPDQT-406), C9H18N2O3S2, charge 0, SMILES CSCCCC/C(=N/O)SC[C@H]([NH3+])C(=O)[O-]
- H2O (WATER; mnx:WATER), H2O, charge 0, SMILES [H]O[H]
- pyruvate (MNXM23; chebi:15361), C3H3O3, charge -1, SMILES CC(=O)C(=O)[O-]
- NH4(+) (MNXM729302; chebi:28938), H4N, charge 1, SMILES [H][N+]([H])([H])[H]
- (Z)-omega-(methylsulfanyl)pentyl-thiohydroximate (MNXM8177; metacycM:CPDQT-411), C6H13NOS2, charge 0, SMILES CSCCCC/C(S)=N/O
EC numbers: 4.4.1.-; 4.4.1.13 (cysteine-S-conjugate beta-lyase)

The same reaction in each source database:
- MetaCyc RXNQT-4319: (Z)-1-(L-cystein-S-yl)-N-hydroxy-omega-(methylsulfanyl)pentan-1-imine + H2O => (Z)-omega-(methylsulfanyl)pentyl-thiohydroximate + pyruvate + ammonium
- ModelSEED rxn27041 (RXNQT-4319.c): H2O + S-5-methylthiopentylhydroximoyl-L-cysteine = NH3 + Pyruvate + H+ + 5-methylthiopentylhydroximate
- ModelSEED rxn42174: H2O + S-5-methylthiopentylhydroximoyl-L-cysteine = Pyruvate + H+ + NH4+ + 5-methylthiopentylhydroximate
